S-Alkyl-L-cysteine S-oxide
KEGG compound C03726

[Properties]
  Formula: C3H6NO3SR

[Reactions]
  S-Alkyl-L-cysteine S-oxide <=> Alkyl sulfenate + Dehydroalanine (R03901, EC 4.4.1.4)

[Comment]
  Generic compound in reaction hierarchy

[Cross-references]
  PubChem: 6491
  ChEBI: 142409 28133
